# zdhhc24, zinc finger, DHHC-type containing 24 (Danio rerio)

Lipid-related gene in the LIPID MAPS Proteome Database (LMP011804). Gene ID 436596. UniProt Q6DG77.

Synonyms: zgc:91907; wu:fe02b01
Catalytic Activity: Palmitoyl-CoA + [protein]-L-cysteine = [protein]-S-palmitoyl-L-cysteine + CoA.
Similarity: Belongs to the DHHC palmitoyltransferase family.
Similarity: Contains 1 DHHC-type zinc finger.
Similarity: Contains DHHC-type zinc finger.
GO function: protein-cysteine S-palmitoyltransferase activity (IEA); zinc ion binding (IEA)
GO component: integral component of membrane (IEA)
Domains: Zinc finger, DHHC-type, palmitoyltransferase